# References for The Tellurium Ion Resistance (TerC) Family (TC 2.A.109)

Anantharaman, V., L.M. Iyer, and L. Aravind. (2012). Ter-dependent stress response systems: novel pathways related to metal sensing, production of a nucleoside-like metabolite, and DNA-processing. Mol Biosyst 8: 3142-3165.
Burian, J., N. Tu, L. Kl'ucár, L. Guller, G. Lloyd-Jones, S. Stuchlík, P. Fejdi, P. Siekel, and J. Turna. (1998). In vivo and in vitro cloning and phenotype characterization of tellurite resistance determinant conferred by plasmid pTE53 of a clinical isolate of Escherichia coli. Folia Microbiol (Praha) 43: 589-599.
He, B., A.J. Sachla, S.B. Ruesewald, D.B. Kearns, and J.D. Helmann. (2025). The TerC family metal chaperone MeeY enables surfactin export in. J. Bacteriol. 207: e0008825.
Huang, Y., K. Mu, X. Teng, Y. Zhao, Y. Funato, H. Miki, W. Zhu, Z. Xu, and M. Hattori. (2021). Identification and mechanistic analysis of an inhibitor of the CorC Mg transporter. iScience 24: 102370.
Kazanov, M.D., A.G. Vitreschak, and M.S. Gelfand. (2007). Abundance and functional diversity of riboswitches in microbial communities. BMC Genomics 8: 347.
Kormutakova, R., L. Klucar, and J. Turna. (2000). DNA sequence analysis of the tellurite-resistance determinant from clinical strain of Escherichia coli and identification of essential genes. Biometals 13: 135-139.
Kwon, K.C. and M.H. Cho. (2008). Deletion of the chloroplast-localized AtTerC gene product in Arabidopsis thaliana leads to loss of the thylakoid membrane and to seedling lethality. Plant J. 55: 428-442.
Meyer, M.M., M.C. Hammond, Y. Salinas, A. Roth, N. Sudarsan, and R.R. Breaker. (2011). Challenges of ligand identification for riboswitch candidates. RNA Biol 8: 5-10.
Orth, D., K. Grif, M.P. Dierich, and R. Würzner. (2007). Variability in tellurite resistance and the ter gene cluster among Shiga toxin-producing Escherichia coli isolated from humans, animals and food. Res. Microbiol. 158: 105-111.
Sharma, R. and T.V. Mishanina. (2023). A riboswitch-controlled manganese exporter (Alx) tunes intracellular Mn concentration in at alkaline pH. bioRxiv.
Stancik, L.M., D.M. Stancik, B. Schmidt, D.M. Barnhart, Y.N. Yoncheva, and J.L. Slonczewski. (2002). pH-dependent expression of periplasmic proteins and amino acid catabolism in Escherichia coli. J. Bacteriol. 184: 4246-4258.
Turkovicova, L., R. Smidak, G. Jung, J. Turna, G. Lubec, and J. Aradska. (2016). Proteomic analysis of the TerC interactome: Novel links to tellurite resistance and pathogenicity. J Proteomics. [Epub: Ahead of Print]